Reactions and enzymes of one metabolic pathway
1. dTTP + alpha-D-glucose 1-phosphate = diphosphate + dTDP-alpha-D-glucose
   enzyme: glucose-1-phosphate thymidylyltransferase (EC 2.7.7.24) [Escherichia coli K-12 rfbA, rffH; Bacillus subtilis subsp. subtilis str. 168 rmlA]; UTP-monosaccharide-1-phosphate uridylyltransferase (EC 2.7.7.64) [Arabidopsis thaliana USP]; UTP-glucose-1-phosphate uridylyltransferase (EC 2.7.7.9) [Homo sapiens UGP2; Mus musculus Ugp2; Saccharomyces cerevisiae S288C UGP1, YHL012W; Escherichia coli K-12 galF, galU; Arabidopsis thaliana GLCNAC1PUT2, UGP1, UGP2, UGP3; Bacillus subtilis subsp. subtilis str. 168 gtaB, yngB, ytdA]
   note: natural substrates
   ids: KEGG R02328; MetaCyc DTDPGLUCOSEPP-RXN; SABIO-RK 2281,8935; BRENDA BR47871,BS426212
2. dTDP-4-dehydro-2,6-dideoxy-alpha-D-glucose + NADP+ = dTDP-3,4-didehydro-2,6-dideoxy-alpha-D-glucose + NADPH + H+
   enzyme: dTDP-3,4-didehydro-2,6-dideoxy-alpha-D-glucose 3-reductase (EC 1.1.1.384)
   note: natural substrates
   ids: KEGG R05526; MetaCyc RXN-16262; BRENDA BR51206
3. dTDP-4-dehydro-2,6-dideoxy-alpha-D-glucose + 2 reduced ferredoxin [iron-sulfur] cluster + 2 H+ = dTDP-4-dehydro-2,3,6-trideoxy-alpha-D-hexopyranose + H2O + 2 oxidized ferredoxin [iron-sulfur] cluster
   enzyme: dTDP-4-dehydro-2,6-dideoxy-D-glucose 3-dehydratase (EC 4.2.1.164)
   note: natural substrates, generic, protein
   ids: KEGG R08930; MetaCyc RXN-12406; BRENDA BR51718
4. dTDP-4-dehydro-6-deoxy-alpha-D-glucopyranose = dTDP-2,6-dideoxy-D-glycero-hex-2-enos-4-ulose + H2O
   enzyme: dTDP-4-dehydro-6-deoxy-alpha-D-glucopyranose 2,3-dehydratase (EC 4.2.1.159); no enzyme assigned
   note: natural substrates
   ids: KEGG R06428; MetaCyc RXN-12404; BRENDA BR51536
5. S-adenosyl-L-methionine + dTDP-4-amino-2,3,4,6-tetradeoxy-alpha-D-erythro-hexopyranose = S-adenosyl-L-homocysteine + dTDP-4-(methylamino)-2,3,4,6-tetradeoxy-alpha-D-erythro-hexopyranose
   enzyme: dTDP-4-amino-2,3,4,6-tetradeoxy-D-glucose N,N-dimethyltransferase (EC 2.1.1.324); no enzyme assigned
   note: natural substrates
   ids: MetaCyc RXN-12409; BRENDA BR51594
6. S-adenosyl-L-methionine + dTDP-4-(methylamino)-2,3,4,6-tetradeoxy-alpha-D-erythro-hexopyranose = S-adenosyl-L-homocysteine + dTDP-alpha-D-forosamine
   enzyme: no enzyme assigned; dTDP-4-amino-2,3,4,6-tetradeoxy-D-glucose N,N-dimethyltransferase (EC 2.1.1.324)
   note: natural substrates
   ids: MetaCyc RXN-12408; BRENDA BR51595
7. dTDP-4-amino-2,3,4,6-tetradeoxy-alpha-D-erythro-hexopyranose + 2-oxoglutarate = dTDP-4-dehydro-2,3,6-trideoxy-alpha-D-hexopyranose + L-glutamate
   enzyme: dTDP-4-dehydro-2,3,6-trideoxy-D-glucose 4-aminotransferase (EC 2.6.1.110)
   note: natural substrates
   ids: KEGG R08931; MetaCyc RXN-12407; BRENDA BR51597
8. dTDP-alpha-D-glucose = dTDP-4-dehydro-6-deoxy-alpha-D-glucose + H2O
   enzyme: dTDP-glucose 4,6-dehydratase (EC 4.2.1.46) [Escherichia coli K-12 rfbB, rffG; Bacillus subtilis subsp. subtilis str. 168 rfbB]; UDP-glucose 4,6-dehydratase (EC 4.2.1.76) [Homo sapiens TGDS; Mus musculus Tgds; Arabidopsis thaliana RHM1, RHM2, RHM3]
   note: natural substrates
   ids: KEGG R06513; MetaCyc DTDPGLUCDEHYDRAT-RXN; SABIO-RK 2648,8948; BRENDA BR425
9. dTDP-2,6-dideoxy-D-glycero-hex-2-enos-4-ulose = dTDP-3,4-didehydro-2,6-dideoxy-alpha-D-glucose
   enzyme:  (EC SPONTANEOUS); dTDP-4-dehydro-6-deoxy-alpha-D-glucopyranose 2,3-dehydratase (EC 4.2.1.159)
   note: natural substrates
   ids: MetaCyc RXN-12943; BRENDA BR51537
Gene names in square brackets are Swiss-Prot proteins with that EC number.

Pathway: dTDP-alpha-D-forosamine biosynthesis (MetaCyc pathway; reactions matched in BKMS-react)